Automatic matches of the figure's words to Homo sapiens gene names (unchecked): HADH, C1QTNF6, TNF, CTRL, PDIA2
Automatic matches of the figure's words to Mus musculus gene names (unchecked): Hadh, C1qtnf6, Tnf, Ctrl, Pdia2

Caption: The top three detected gene networks underline the affected genes in green monochromatic light biostimulation comparisons during incubation and their interaction in potentially regulating developmental biological processes pre- and post-hatch generated by QIAGEN’s Ingenuity Pathway Analysis (IPA, QIAGEN Inc.) (). (A) LNV vs. DNV gene network for cell morphology, digestive system development and function, and organ morphology. (B) LPHV vs. DPHV gene network for carbohydrate metabolism, lipid metabolism, and protein synthesis. (C) LIV vs. DIV gene network for developmental disorder, hematological disease, and hereditary disorder. Differentially expressed genes in the biostimulated comparisons were used in the ingenuity pathway analysis, and significant gene networks based on IPA scores were identified. Genes highlighted in red were upregulated, while those highlighted in green were downregulated in all biostimulated comparisons.
Paper: Effects of Monochromatic Lighting During Incubation and Vaccination on the Splenic Transcriptome Profiles of Chicken. Mohamed M. A. Ibrahim, et al. Front Genet. 2021;12:628041. PMC8173116, F2
Pathway figure: Monochromatic Lighting During Incubation and Vaccination on the Splenic Transcriptome Profiles of Chicken
